Reaction: NAD+ + cis-2,3-Dihydrodiol 1,1,1-Trichloro-2,2-bis(4'-chlorophenyl)ethane <-> NADH + H+ + 2,3-Dihydroxy 1,1,1-Trichloro-2,2-bis(4'-chlorophenyl)ethane (SABIO-RK)